MNXR130893: xanthine oxidase

Reaction: urate (MNXM1105965) + 2 H2O2 (MNXM732620) = hypoxanthine (MNXM732487) + 2 O2 (MNXM735438) + 2 H2O (WATER)
Mass and charge balanced.
Compounds:
- urate (MNXM1105965; chebi:17775), C5H4N4O3, charge 0, SMILES O=C1NC(=O)C2=C(N1)NC(=O)N2
- H2O2 (MNXM732620; chebi:16240), H2O2, charge 0, SMILES [H]OO[H]
- hypoxanthine (MNXM732487; chebi:17368), C5H4N4O, charge 0, SMILES O=C1NC=NC2=C1NC=N2
- O2 (MNXM735438; chebi:15379), O2, charge 0, SMILES O=O
- H2O (WATER; mnx:WATER), H2O, charge 0, SMILES [H]O[H]
EC numbers: 1.17.3.2 (xanthine oxidase)

The same reaction in each source database:
- SABIO-RK 11896: 2 H2O + 2 O2 + Hypoxanthine = Urate + 2 H2O2
